# cg2965 regulon

Organism: Corynebacterium glutamicum ATCC 13032
Source: CoryneRegNet 7

Activated targets (1):
- cg2966: experimental + predicted, PMID 17183485, 29580618
